MNXR150331: cytochrome P-450 reductase

Reaction: NADP(+) + [Reduced NADPH---hemoprotein reductase] = [Oxidized NADPH---hemoprotein reductase] + NADPH
Not balanced or not checked.
Compounds:
- NADP(+) (MNXM5; chebi:58349), C21H25N7O17P3, charge -3, SMILES NC(=O)C1=CC=C[N+]([C@@H]2O[C@H](COP(=O)([O-])OP(=O)([O-])OC[C@H]3O[C@@H](N4C=NC5=C4N=CN=C5N)[C@H](OP(=O)([O-])[O-])[C@@H]3O)[C@@H](O)[C@H]2O)=C1
- [Reduced NADPH---hemoprotein reductase] (MNXM728239; keggC:C03024)
- [Oxidized NADPH---hemoprotein reductase] (MNXM729103; keggC:C03161)
- NADPH (MNXM738702; chebi:57783), C21H26N7O17P3, charge -4, SMILES NC(=O)C1=CN([C@@H]2O[C@H](COP(=O)([O-])OP(=O)([O-])OC[C@H]3O[C@@H](N4C=NC5=C4N=CN=C5N)[C@H](OP(=O)([O-])[O-])[C@@H]3O)[C@@H](O)[C@H]2O)C=CC1
EC numbers: 1.6.2.4 (NADPH--hemoprotein reductase)

The same reaction in each source database:
- KEGG R08551 (cytochrome P-450 reductase): [Oxidized NADPH---hemoprotein reductase] + NADPH + H+ <=> [Reduced NADPH---hemoprotein reductase] + NADP+
